EC 6.1.1.5: isoleucine-tRNA ligase (BRENDA) (part 3 of 4)
Reaction: ATP + L-isoleucine + tRNAIle = AMP + diphosphate + L-isoleucyl-tRNAIle

Salowe, S.P.; Wiltsie, J.; Hawkins, J.C.; Sonatore, L.M. The catalytic flexibility of tRNAIle-lysidine synthetase can generate alternative tRNA substrates for isoleucyl-tRNA synthetase (2009), J. Biol. Chem., 284, 9656-9662.
Organisms: Bacillus subtilis, Bacillus subtilis 168
Protein: ileS (Q45477) [Bacillus subtilis, Bacillus subtilis 168]
Natural substrates and products: ATP + L-isoleucine + tRNAIle -> AMP + diphosphate + L-isoleucyl-tRNAIle (bacteria decode the isoleucine codon AUA using a tRNA species that is posttranscriptionally modified at the wobble position of the anticodon with a lysine-containing cytidine derivative called lysidine, the lysidine modification of tRNAIle2 is an essential identity determinant for proper aminoacylation by IleRS) [Bacillus subtilis, Bacillus subtilis 168]
Cofactors: ATP [Bacillus subtilis]
pH optimum: 7.3 (activity assay) [Bacillus subtilis]
Temperature optimum: 22 °C (activity assay at room temperature) [Bacillus subtilis]
Cloning: into the vector pET3D-FLAG for expression in Escherichia coli BL21DE3 cells [Bacillus subtilis]
Purification: using M2-FLAG resin [Bacillus subtilis]
Names used: IleRS [Bacillus subtilis]; Isoleucyl-tRNA synthetase [Bacillus subtilis]

Yu, Z.; Takai, K.; Slesarev, A.; Xue, H.; Wong, J.T. Search for primitive Methanopyrus based on genetic distance between Val- and Ile-tRNA synthetases (2009), J. Mol. Evol., 69, 386-394.
Organisms: Methanopyrus kandleri
Protein: the Methanopyrus kandleri sequence is compared to the sequences of the Methanopyrus isolates GC34 and GC37 from the Pacific ocean and KOL6, TAG1, TAG11, and SNP6 from the Atlantic ocean
Natural substrates and products: ATP + L-isoleucine + tRNAIle -> AMP + diphosphate + L-isoleucyl-tRNAIle
Cofactors: ATP
Cloning: with the pCR2.1-TOPO TA cloning kit for sequencing
Names used: Ile-tRNA synthetase; IleRS; Isoleucyl-tRNA synthetase

Baouz, S.; Schmitter, J.M.; Chenoune, L.; Beauvallet, C.; Blanquet, S.; Woisard, A.; Hountondji, C. Primary structure revision and active site mapping of E. coli isoleucyl-tRNA synthetase by means of maldi mass spectrometry (2009), Open Biochem. J., 3, 26-38.
Organisms: Escherichia coli, Escherichia coli EM20031
Natural substrates and products: ATP + L-isoleucine + tRNAIle -> AMP + diphosphate + L-isoleucyl-tRNAIle [Escherichia coli, Escherichia coli EM20031]
Cofactors: ATP [Escherichia coli]
Inhibitors (-): (3S)-3-amino-1-bromo-4-methylhexan-2-one (labeling reagent) [Escherichia coli]; (3S)-3-amino-1-bromo-4-methylpentan-2-one (labeling reagent) [Escherichia coli]; (3S)-3-amino-1-bromo-4-phenylbutan-2-one (labeling reagent) [Escherichia coli]; (3S)-3-amino-1-bromoheptan-2-one (labeling reagent) [Escherichia coli]; 2',3'-dialdehyde of tRNAile (used to label the binding site for the 3'end of tRNA on the synthetase, incubation of the reagent with IleRS results in a rapid loss of tRNAIle aminoacylation and isoleucine-dependent isotopic ATP-PPi exchange activities) [Escherichia coli]; diethyl dicarbonate [Escherichia coli]; pyridoxal 5'-diphospho-5'-adenosine (affinity labeling reagent for the ATP-binding site, incubation of the reagent with IleRS results in a rapid loss of tRNAIle aminoacylation and isoleucine-dependent isotopic ATP-PPi exchange activities) [Escherichia coli]
Names used: IleRS [Escherichia coli]; Isoleucyl-tRNA synthetase [Escherichia coli]

Paulander, W.; Andersson, D.I.; Maisnier-Patin, S. Amplification of the gene for isoleucyl-tRNA synthetase facilitates adaptation to the fitness cost of mupirocin resistance in Salmonella enterica (2010), Genetics, 185, 305-312.
Organisms: Salmonella enterica
Protein: gene ileS
Inhibitors (-): mupirocin (Mup, an isoleucyl-adenylate analogue that inhibits the essential enzyme, isoleucyl-tRNA synthetase)
Function: in mupirocin-resistant strains, e.g. evolved strain C12 that carried several copies of ileS, the antibiotic resistance leads also to reduced growth rates, these can be restored by the organism via increased expression of the original mutant ileS gene, also improving fitness while maintaining resistance, a process of adaptation initiated by common amplifications and followed by later acquisition of rare point mutations. A point mutation in one copy relaxes selection and allows loss of defective ileS copies, overview. Model for genetic adaptation of cells to the growth limitation caused by their MupR, overview
Variants: P184T (naturally occuring mutation that restores fitness in mupirocin resistant strains); Q420H (naturally occuring mutation that restores fitness in mupirocin resistant strains)
Cloning: gene ileS, quantitative real-time PCR expression analysis
Names used: IleRS; Isoleucyl-tRNA synthetase

Dulic, M.; Cvetesic, N.; Perona, J.J.; Gruic-Sovulj, I. Partitioning of tRNA-dependent editing between pre- and post-transfer pathways in class I aminoacyl-tRNA synthetases (2010), J. Biol. Chem., 285, 23799-23809.
Organisms: Escherichia coli
Natural substrates and products: ATP + L-isoleucine + tRNAIle -> AMP + diphosphate + L-isoleucyl-tRNAIle
Cofactors: ATP
Metals and ions: Mg2+ (assay at)
KM: steady-state parameters for tRNA-independent pre-transfer editing by IleRS and its mutants determined by varying concentrations of noncognate valine, overview. Kinetic method to distinguish among three models for pre-transfer editing by IleRS, overview; 0.6 mM for ATP (pH 7.5, 37°C, mutant T243R/D342A, in presence of tRNA); 0.7 mM for ATP (pH 7.5, 37°C, mutant T234R, in presence of tRNA); 2.4 mM for ATP (pH 7.5, 37°C, mutant D342A, in presence of tRNA); 4.4 mM for ATP (pH 7.5, 37°C, wild-type IleRS, in presence of tRNA)
kcat: 0.29 s-1 for ATP (pH 7.5, 37°C, mutant T243R/D342A, in presence of tRNA); 0.48 s-1 for ATP (pH 7.5, 37°C, mutant D342A, in presence of tRNA); 1.04 s-1 for ATP (pH 7.5, 37°C, mutant T234R, in presence of tRNA); 1.56 s-1 for ATP (pH 7.5, 37°C, wild-type IleRS, in presence of tRNA)
kcat/KM: 0.2 mM-1 s-1 for ATP (pH 7.5, 37°C, mutant D342A, in presence of tRNA); 0.35 mM-1 s-1 for ATP (pH 7.5, 37°C, wild-type IleRS, in presence of tRNA); 0.48 mM-1 s-1 for ATP (pH 7.5, 37°C, mutant T243R/D342A, in presence of tRNA); 1.49 mM-1 s-1 for ATP (pH 7.5, 37°C, mutant T234R, in presence of tRNA)
Specific activity: rate constants for hydrolysis and transfer of a noncognate intermediate are roughly equal in IleRS
Function: physiological function (hydrolytic editing activities are present in aminoacyl-tRNA synthetases possessing reduced amino acid discrimination in the synthetic reactions. Post-transfer hydrolysis of misacylated tRNA in class I editing enzymes, e.g. IleRS, occurs in a spatially separate domain inserted into the catalytic Rossmann fold. tRNA-dependent hydrolysis of noncognate valyl-adenylate by IleRS is largely insensitive to mutations in the editing domain of the enzyme and that noncatalytic hydrolysis after release is too slow to account for the observed rate of clearing. Pre-transfer editing in IleRS is an enzyme-catalyzed activity residing in the synthetic active site. Balance between pretransfer and post-transfer editing pathways is controlled by kinetic partitioning of the noncognate aminoacyl-adenylate, overview. In IleRS both pre- and post-transfer editing are important)
Variants: D342A (site-directed mutagenesis, the IleRS CP1 domain mutant is unable to deacylate misacylated tRNA even at high enzyme concentrations); T243R (site-directed mutagenesis, the mutant retains tRNA-independent editing at a level identical to the WT enzyme and shows increased ATP hydrolysis compared to the wild-type enzyme); T243R/D342A (site-directed mutagenesis, the IleRS CP1 domain mutant is unable to deacylate misacylated tRNA even at high enzyme concentrations)
pH optimum: 7.5 (assay at, aminoacylation and deacylation reactions)
Temperature optimum: 37 °C (assay at, aminoacylation and deacylation reactions)
Cloning: overexpression of His-tagged IleRS in Escherichia coli strain BL21 (DE3)
Purification: recombinant His-tagged IleRS from Escherichia coli strain BL21 (DE3) by nickel affinity chromatography
Names used: IleRS; Isoleucyl-tRNA synthetase; the enzyme is a class I aminoacyl-tRNA synthetase

Istvan, E.S.; Dharia, N.V.; Bopp, S.E.; Gluzman, I.; Winzeler, E.A.; Goldberg, D.E. Validation of isoleucine utilization targets in Plasmodium falciparum (2011), Proc. Natl. Acad. Sci. USA, 108, 1627-1632.
Organisms: Plasmodium falciparum
Protein: two isozymes, an apicoplast isozyme encoded by gene PFL1210w, and a cytoplasmic isozyme encoded by gene PF13_0179
Inhibitors (-): mupirocin (irreversible inhibition, inhibits development of invasion-competent parasites in the second asexual cycle, delayed death phenotype); thiaisoleucine (directly competes with isoleucine for a target, irreversible inhibition, inhibits ring-stage parasites in development)
Function: thiaisoleucine-resistant parasites possess a mutation in the cytoplasmic isoleucyl-tRNA synthetase, mutational analysis, overview
Localisation: apicoplast; cytoplasm; two IRS isozymes localize to distinct compartments in the parasite
Source tissue: the cytoplasmic isozyme gene is expressed during the erythrocytic stages and is localized in the proper compartment for the bulk of protein synthesis, while the apicoplast isozyme is expressed at low rates in the erythrocytic stage and gets more abundant in later developmental stages, overview
Variants: L810F (naturally occuring mutation in the cytoplasmic IleRS responsible for thiaisoleucine-resistance in the parasite, phenotype, overview)
Cloning: genotyping of thiaisoleucine-resistant enzymes, expression of GFP-tagged cytoplasmic isozyme in erythrocytic stage parasite
Application: drug development (isoleucine utilization is an essential pathway that can be targeted for antimalarial drug development)
Names used: Isoleucyl-tRNA synthetase

Cestari, I.; Stuart, K. Inhibition of isoleucyl-tRNA synthetase as a potential treatment for human African Trypanosomiasis (2013), J. Biol. Chem., 288, 14256-14263.
Organisms: Trypanosoma brucei
Natural substrates and products: ATP + L-isoleucine + tRNAIle -> AMP + diphosphate + L-isoleucyl-tRNAIle
Cofactors: ATP
Inhibitors (-): 2-fluoro-9-(5-O-phosphono-alpha-L-arabinofuranosyl)-9H-purin-6-amine; 2-fluoroadenosine; 3'-amino-3'-deoxy-N,N-dimethyladenosine; 4,6-dideoxy-4-[[N-(14-methylpentadecanoyl)glycyl]amino]-N-9H-purin-6-ylhexopyranosylamine; 9-(3-deoxy-alpha-L-threo-pentofuranosyl)-9H-purin-6-amine; 9-(5-O-acetyl-alpha-L-arabinofuranosyl)-9H-purin-6-amine; 9-(alpha-D-arabinofuranosyl)-9H-purin-6-amine (competitive inhibition); 9-(alpha-L-arabinofuranosyl)-9H-purin-6-amine; 9-(alpha-L-arabinofuranosyl)-N-(3-methylbut-2-en-1-yl)-9H-purin-6-amine; 9-(beta-D-arabinofuranosyl)-9H-purin-6-amine; 9-[5-deoxy-5-[(methylsulfonyl)amino]-alpha-L-arabinofuranosyl]-9H-purin-6-amine; 9-[5-O-(dimethoxyphosphoryl)-alpha-L-arabinofuranosyl]-9H-purin-6-amine; 9-[5-O-[tert-butyl(dimethyl)silyl]-alpha-L-arabinofuranosyl]-9H-purin-6-amine; N8,N8-dimethyl-9-pentofuranosyl-9H-purine-6,8-diamine; NSC70422
Ki: 0.0000027 mM for 9-(alpha-D-arabinofuranosyl)-9H-purin-6-amine (pH and temperature not specified in the publication); 0.0000027 mM for NSC70422 (pH and temperature not specified in the publication)
IC50: 0.0000141 mM for 9-(alpha-D-arabinofuranosyl)-9H-purin-6-amine (pH and temperature not specified in the publication); 0.0000141 mM for NSC70422 (pH and temperature not specified in the publication)
KM: 0.00000004 mM for L-isoleucine (pH and temperature not specified in the publication)
Variants: D539A/W541A (catalytically inactive)
Subunits: x * 110000, SDS-PAGE
Molecular weight: 110000 Da (x * 110000, SDS-PAGE)
Cloning: expressed in Escherichia coli
Application: medicine (inhibition of the enzyme constitutes a potential treatment for African sleeping sickness)
Names used: IleRS; Isoleucyl-tRNA synthetase

Rettig, J.; Wang, Y.; Schneider, A.; Ochsenreiter, T. Dual targeting of isoleucyl-tRNA synthetase in Trypanosoma brucei is mediated through alternative trans-splicing (2012), Nucleic Acids Res., 40, 1299-1306.
Organisms: Trypanosoma brucei, Trypanosoma brucei 29-13
Natural substrates and products: ATP + L-isoleucine + tRNAIle -> AMP + diphosphate + L-isoleucyl-tRNAIle [Trypanosoma brucei, Trypanosoma brucei 29-13]
Cofactors: ATP [Trypanosoma brucei]
Function: physiological function (the single trypanosomal IleRS gene is essential for normal growth and for charging of cytosolic and mitochondrial tRNAIle) [Trypanosoma brucei]
Localisation: cytosol (short spliced variant) [Trypanosoma brucei]; mitochondrion (large isoform) [Trypanosoma brucei]
Subunits: x * 123500, short spliced variant, calculated from amino acid sequence [Trypanosoma brucei]; x * 125900, mitochondrial isoform, calculated from amino acid sequence [Trypanosoma brucei]
Molecular weight: 123500 Da (x * 123500, short spliced variant, calculated from amino acid sequence) [Trypanosoma brucei]; 125900 Da (x * 125900, mitochondrial isoform, calculated from amino acid sequence) [Trypanosoma brucei]
Names used: IleRS [Trypanosoma brucei]; Isoleucyl-tRNA synthetase [Trypanosoma brucei]

Dulic, M.; Perona, J.J.; Gruic-Sovulj, I. Determinants for tRNA-dependent pretransfer editing in the synthetic site of isoleucyl-tRNA synthetase (2014), Biochemistry, 53, 6189-6198 .
Organisms: Escherichia coli
Protein: ileS (P00956)
Natural substrates and products: ATP + L-isoleucine + tRNAIle -> AMP + diphosphate + L-isoleucyl-tRNAIle; enzymatic reactions catalyzed by IleRS include amino acid activation, tRNA binding, aminoacyl transfer, and dissociation of aminoacylated tRNA from the enzyme, in the synthetic pathway. Pretransfer editing may proceed through enhanced dissociation of noncognate aminoacyl-AMP (1) or through its enzymatic hydrolysis, which may be tRNA-independent (2) ortRNA-dependent (3). Misacylated tRNA is deacylated through posttransferediting, overview
Substrates and products: ATP + L-isoleucine + tRNAIle -> AMP + diphosphate + L-isoleucyl-tRNAIle (usage of purified recombinant tRNAGAU Ile (with G1-C72 instead of the wild-type A1-U72 sequence) overexpressed in Escherichia coli strain BL21(DE3)); wild-type an dmutant enzymes IleRS are tested in reactions with both L-valine and L-isoleucine, neither wild-type nor D342A IleRS significantly deacylates Ile-tRNAIle under steady-state conditions
Cofactors: ATP
Metals and ions: Mg2+ (required); Zn2+ (required)
KM: steady-state kinetics of activation of cognate L-Ile and noncognate amino acid L-Val by Y59 IleRS mutant variants, and transfer kinetics, as well as tRNA-dependent hydrolysis of cognate isoleucyl-AMP, overview; 0.0019 mM for L-isoleucine (pH 7.5, 37°C, recombinant mutant Y59F/D342A); 0.0026 mM for L-isoleucine (pH 7.5, 37°C, recombinant mutant Y59F); 0.0046 mM for L-isoleucine (pH 7.5, 37°C, recombinant wild-type enzyme); 0.0052 mM for L-isoleucine (pH 7.5, 37°C, recombinant mutant D342A); 0.0383 mM for L-isoleucine (pH 7.5, 37°C, recombinant mutant Y59T/D342A); 0.0415 mM for L-isoleucine (pH 7.5, 37°C, recombinant mutant Y59T)
kcat: 10.7 s-1 for L-isoleucine (pH 7.5, 37°C, recombinant mutant Y59T/D342A); 11.4 s-1 for L-isoleucine (pH 7.5, 37°C, recombinant mutant Y59T); 21 s-1 for L-isoleucine (pH 7.5, 37°C, recombinant mutant Y59F); 23 s-1 for L-isoleucine (pH 7.5, 37°C, recombinant mutant Y59F/D342A); 47 s-1 for L-isoleucine (pH 7.5, 37°C, recombinant mutant D342A); 55 s-1 for L-isoleucine (pH 7.5, 37°C, recombinant wild-type enzyme)
kcat/KM: 270 mM-1 s-1 for L-isoleucine (pH 7.5, 37°C, recombinant mutant Y59T); 280 mM-1 s-1 for L-isoleucine (pH 7.5, 37°C, recombinant mutant Y59T/D342A); 8100 mM-1 s-1 for L-isoleucine (pH 7.5, 37°C, recombinant mutant Y59F); 9040 mM-1 s-1 for L-isoleucine (pH 7.5, 37°C, recombinant mutant D342A); 12000 mM-1 s-1 for L-isoleucine (pH 7.5, 37°C, recombinant wild-type enzyme); 12100 mM-1 s-1 for L-isoleucine (pH 7.5, 37°C, recombinant mutant Y59F/D342A)
Function: evolution (the enzyme belongs to the class I amino acyl-tRNA synthetases (aaRS)); a Rossmann fold peptide is loacted directly N-terminal to the strictly conserved HIGH motif. The class I IleRS Rossmann fold accommodates both synthetic and tRNA-dependent pretransfer hydrolysis pathways within the synthetic site. Residue Y59 acts as a gatekeeper of the IleRS synthetic site; physiological function (the accuracy of protein synthesis relies on the capacity of aminoacyl-tRNA synthetases (aaRS) to couple cognate amino acids and tRNAs in a two-step reaction that defines the genetic code. In the first step, the amino acid is activated by condensation with ATP to form an enzyme-bound aminoacyl-adenylate (aa-AMP) intermediate with release of pyrophosphate. The second step comprises attack by the terminal 2'- or 3'-OH group of tRNA on the carbonyl carbon atom of aa-AMP, followed by transfer of the aminoacyl moiety to tRNA and release of AMP. The amino acid activation and transfer steps occur within the synthetic active site located in the catalytic domain. Enzyme IleRS possesses an inactivated post-transfer editing domain still capable of robust tRNA-dependent editing. The pretransfer editing activity resides within the synthetic site. Specific recognition of tRNAs by cognate aaRSs is ensured by a network of interactions, based on direct and indirect recognition elements that are embedded in all levels of tRNA structure. Noncognate amino acids that structurally and chemically resemble the cognate substrates are often not well-distinguished in the synthetic reactions alone, so that discrimination is based in part on inherent aaRS-based hydrolytic editing)
Variants: D342A (site-directed mutagenesis, the mutant exhibits slightly reduced aminoacylation activity compared to the wild-type enzyme, the post-transfer editing deficient D342A IleRS accumulates AMP by pretransfer editing and by tRNA misacylation when the noncognate aa-AMP evades this hydrolytic reaction, neither wild-type nor D342A IleRS significantly deacylates Ile-tRNAIle under steady-state conditions); Y59F (site-directed mutagenesis, mutation of a conserved residue located within the active site of bacterial IleRS, directly adjacent to the binding site for the 3'-terminal hydroxyl group of tRNA, aminacylation activity is about 35fold reduced compared to the wild-type enzyme); Y59F/D342A (site-directed mutagenesis, the mutant activity is similar to the wild-type); Y59T (site-directed mutagenesis, mutation of a conserved residue located within the active site of bacterial IleRS, directly adjacent to the binding site for the 3'-terminal hydroxyl group of tRNA, Km and kcat values measured for Y59T are increased by 10fold and decreased by 5fold, respectively, for both isoleucine and valine substrates compared to the wild-type enzyme, aminacylation activity is about 12fold reduced); Y59T/D342A (site-directed mutagenesis, kinetic analysis of Y59F/D342A IleRS does not provide reliable results because of the very slow aminoacylation/misacylation)
pH optimum: 7.5 (assay at)
Temperature optimum: 37 °C (assay at)
Cloning: gene ileS, recombinant expression of His-tagged wild-type and mutant enzymes in Escherichia coli strain BL21(DE3)
Purification: recombinant His-tagged wild-type and mutant enzymes from Escherichia coli strain BL21(DE3) by nickel affinity chromatography
Names used: EcIleRS; IleRS; Isoleucyl-tRNA synthetase

Perli, E.; Giordano, C.; Pisano, A.; Montanari, A.; Campese, A.F.; Reyes, A.; Ghezzi, D.; Nasca, A.; Tuppen, H.A.; Orlandi, M.; Di Micco, P.; Poser, E.; Taylor, R.W.; Colotti, G.; Francisci, S.; Morea, V.; Frontali, L.; Zeviani, M.; dAmati, G. The isolated carboxy-terminal domain of human mitochondrial leucyl-tRNA synthetase rescues the pathological phenotype of mitochondrial tRNA mutations in human cells (2014), EMBO Mol. Med., 6, 169-182 .
Organisms: Homo sapiens
Protein: IARS2 (Q9NSE4)
Function: malfunction (constitutive high levels of mt isoleucyl-tRNA synthetase (mt-IleRS) are associated with reduced penetrance of the homoplasmic m.4277T>C mt-tRNAIle mutation, causing hypertrophic cardiomyopathy, which is paralleled by results in mutant transmitochondrial cybrids following overexpression of mt-IleRS. Interchangeable ability of three human mt-aaRS, namely mt-ValRS, mt-LeuRS and mt-IleRS, to suppress the mitochondrial functional defects associated with pathogenic homoplasmic mutations in mt-tRNAIle gene (MTTI). Transient overexpression of cognate mt-IleRS causes a 1.5fold increase in the viability of m.4277T>C MTTI mutant cybrids grown in galactose medium. The carboxy-terminal domain of human mt-leucyl-tRNA synthetase is both necessary and sufficient to improve the pathologic phenotype associated either with the mild mutations or with the severe m.3243A>G mutation in the mt-tRNALeu(UUR) gene. This small, non-catalytic domain is able to directly and specifically interact in vitro with human mt-tRNALeu(UUR) with high affinity and stability and, with lower affinity, with mt-tRNAIle); three human mitochondrial aminoacyl-tRNA syntethases, namely leucyl-, valyl-, and isoleucyl-tRNA synthetase are able to improve both viability and bioenergetic proficiency of human transmitochondrial cybrid cells carrying pathogenic mutations in the mt-tRNAIle gene
Source tissue: cybrid cell (transmitochondrial)
Names used: Isoleucyl-tRNA synthetase; mt isoleucyl-tRNA synthetase; mt-IleRS

Airas, R.K. Kinetic analysis of the isoleucyl-tRNA synthetase mechanism the next reaction cycle can start before the previous one ends (2018), FEBS open bio, 8, 244-255 .
Organisms: Escherichia coli
Protein: ileS (P00956)
Reaction and mechanism: ATP + L-isoleucine + tRNAIle = AMP + diphosphate + L-isoleucyl-tRNAIle (catalytic and kinetic mechanism analysis, reaction cycle, overview)
Natural substrates and products: ATP + L-isoleucine + tRNAIle -> AMP + diphosphate + L-isoleucyl-tRNAIle
Cofactors: ATP
Metals and ions: Mg2+ (required. In addition to the Mg2+ in MgATP or Mg-diphosphate, only two tRNA-bound Mg2+ are required to explain the magnesium dependence in the best-fit mechanism. The first Mg2+ might be present in all steps before the second activation and is obligatory in the first reorganizing step and transfer step. The second Mg2+ is present only at the transfer step, whereas elsewhere it prevents the reaction, including the activation reaction); polyamines can replace part of the Mg2+ ions in the aminoacyl-tRNA synthetase reactions, spermidine can replace Mg2+ (KME3) and Mg2+ (KME42), which are involved in the forward and backward transfer reaction, while the competition with Mg2+ (KMR) is much weaker, kinetics, overview
Inhibitors (-): chloride (100 mM KCl causes 50% inhibition if the ionic strength is kept constant with potassium acetate. The KappM (tRNA) value is increased from 570 nm to 1370 nM when the KCl concentration is increased from 0 to 200 mM. Potassium acetate inhibits weakly, but K2SO4 inhibits stronger than KCl); K+ (potassium acetate inhibits weakly, but K2SO4 inhibits stronger than KCl. KCl and potassium acetate inhibit above 50 mM concentrations when high enough K+ concentration for full activity is reached)
KM: kinetic analysis, rapid equilibrium determinations, steady-state kinetics. The analysis strongly suggests an additional activation step, formation of a new isoleucyl-AMP before the isoleucyl-tRNA is freed from the enzyme. The removal of Ile-tRNA is possible without the formation of Ile-AMP if both isoleucine and ATP are bound to the E-Ile-tRNA complex, but this route covers only 11% of the total formation of Ile-tRNA. In addition to the Mg2+ in MgATP or Mg-diphosphate, only two tRNA-bound Mg2+ are required to explain the magnesium dependence in the best-fit mechanism. The first Mg2+ might be present in all steps before the second activation and is obligatory in the first reorganizing step and transfer step. The second Mg2+ is present only at the transfer step, whereas elsewhere it prevents the reaction, including the activation reaction
Function: the simultaneous presence of Ile-tRNA and Ile-AMP can cause additional possibilities to proofreading mechanisms of the enzyme, existence of an additional activation step, formation of a new isoleucyl-AMP before the isoleucyl-tRNA is freed from the enzyme. The removal of Ile-tRNA is possible without the formation of Ile-AMP if both isoleucine and ATP are bound to the E-Ile-tRNA complex, but this route covers only 11% of the total formation of Ile-tRNA
pH optimum: 7.4 (assay at)
Temperature optimum: 30 °C (assay at)
Names used: IleRS; Isoleucyl-tRNA synthetase

Schwartzentruber, J.; Buhas, D.; Majewski, J.; Sasarman, F.; Papillon-Cavanagh, S.; Thiffault, I.; Sheldon, K.; Massicotte, C.; Patry, L.; Simon, M.; Zare, A.; Mckernan, K.; Consortium, F.; Michaud, J.; Boles, R.; Deal, C.; Desilets, V.; Shoubridge, E.; Samuels, M.E. Mutation in the nuclear-encoded mitochondrial isoleucyl-tRNA synthetase IARS2 in patients with cataracts, growth hormone deficiency with short stature, partial sensorineural deafness, and peripheral neuropathy or with Leigh syndrome (2015), Hum. Mutat., 36, 281-281 .
Organisms: Homo sapiens
Protein: IARS2 (Q9NSE4)
Function: malfunction (mutations in the nuclear-encoded mitochondrial aminoacyltRNA synthetases are associated with a range of clinical phenotypes. A recessive disorder CAGSSS in three adult French-Canadian patients with a phenotype including cataracts, short-stature secondary to growth hormone deficiency, sensorineural hearing deficit, peripheral sensory neuropathy, and skeletal dysplasia is caused by a single missense mutation P909L in a conserved residue of the nuclear gene IARS2, encoding mitochondrial isoleucyl-tRNA synthetase. The mutation is homozygous in the affected patients, heterozygous in carriers, and absent in control chromosomes. IARS2 protein level is reduced in skin cells cultured from one of the patients, consistent with a pathogenic effect of the mutation. Compound heterozygous mutations in IARS2 are independently identified in a patient with a more severe mitochondrial phenotype diagnosed as Leigh syndrome. Phenotypes, overview)
Localisation: mitochondrion
Variants: E708K (naturally occuring mutation found in a heterozygous patient, the mutation is at the junction of the catalytic core domain and the anticodon-binding domain, and is predicted to be disease-causing); P909L (naturally occuring mutation causing the recessive disorder CAGSSS, phenotype, overview); W607X (naturally occuring mutation found in a heterozygous patient, the mutation truncates the protein removing 405 amino acids and is expected to be severely pathogenic)
Cloning: gene IARS2, mitochondrial genome-encoded enzyme, genotyping
Names used: IARS2; mitochondrial isoleucyl-tRNA synthetase

Cvetesic, N.; Dulic, M.; Bilus, M.; Sostaric, N.; Lenhard, B.; Gruic-Sovulj, I. Naturally occurring isoleucyl-tRNA synthetase without tRNA-dependent pre-transfer editing (2016), J. Biol. Chem., 291, 8618-8631 .
Organisms: Escherichia coli, Saccharomyces cerevisiae, Saccharomyces cerevisiae ATCC 204508 / S288c, Streptomyces griseus
Protein: ileS (P00956) (gene ileS) [Escherichia coli]; ILS1 (P09436) [Saccharomyces cerevisiae, Saccharomyces cerevisiae ATCC 204508 / S288c]
Natural substrates and products: ATP + L-isoleucine + tRNAIle <=> AMP + diphosphate + L-isoleucyl-tRNAIle [Streptomyces griseus, Escherichia coli, Saccharomyces cerevisiae, Saccharomyces cerevisiae ATCC 204508 / S288c]; the enzyme is also active with L-valine instead of L-isoleucine [Streptomyces griseus, Saccharomyces cerevisiae, Saccharomyces cerevisiae ATCC 204508 / S288c]
Substrates and products: analysed are ATP-PPi exchange assay, aminoacylation, and editing in the presence of tRNA of the recombinant wild-type and mutant enzymes. The enzyme is also active with L-valine instead of L-isoleucine, kinetics [Saccharomyces cerevisiae, Saccharomyces cerevisiae ATCC 204508 / S288c]; the enzyme is also active with L-valine instead of L-isoleucine, kinetics [Streptomyces griseus]
Cofactors: ATP [Streptomyces griseus, Escherichia coli, Saccharomyces cerevisiae]
Metals and ions: Mg2+ (required) [Streptomyces griseus, Escherichia coli, Saccharomyces cerevisiae]; Zn2+ (required) [Streptomyces griseus, Escherichia coli, Saccharomyces cerevisiae]
Inhibitors (-): mupirocin (inhibition of isoleucine activation by mupirocin, competitive inhibition, analyzed with ATP-diphosphate exchange reaction) [Saccharomyces cerevisiae]; mupirocin (poor inhibition of isoleucine activation by mupirocin, competitive inhibition, analyzed with ATP-diphosphate exchange reaction. SgIleRS synthetic site is highly resistant to mupirocin) [Streptomyces griseus]
KM: single-turnover kinetic analysis [Escherichia coli]; single-turnover kinetic analysis, activation kinetics of isoleucine and valine by ScIleRS at 30°C [Saccharomyces cerevisiae]; single-turnover kinetic analysis, activation kinetics of isoleucine and valine by SgIleRS at 30°C [Streptomyces griseus]
kcat: 0.03 s-1 for tRNAIle (pH 7.5, 30°C, deacylation, recombinant mutant D334A) [Saccharomyces cerevisiae]; 0.038 s-1 for AMP (pH 7.5, 30°C, deacylation, recombinant mutant D334A) [Saccharomyces cerevisiae]; 0.13 s-1 for tRNAIle (pH 7.5, 30°C, deacylation, recombinant wild-type enzyme) [Saccharomyces cerevisiae]; 0.19 s-1 for tRNAIle (pH 7.5, 30°C, deacylation, recombinant mutant D334A) [Streptomyces griseus]; 0.2 s-1 for AMP (pH 7.5, 30°C, deacylation, recombinant mutant D334A) [Streptomyces griseus]; 0.2 s-1 for AMP (pH 7.5, 30°C, deacylation, recombinant wild-type enzyme) [Saccharomyces cerevisiae]; 0.64 s-1 for AMP (pH 7.5, 30°C, deacylation, recombinant wild-type enzyme) [Streptomyces griseus]; 0.65 s-1 for tRNAIle (pH 7.5, 30°C, deacylation, recombinant wild-type enzyme) [Streptomyces griseus]
Function: evolution (enzyme IleRS is a class I aaRS enzyme built around the conserved N-terminal Rossmann fold catalytic domain, which encloses the synthetic site. Phylogenetic analysis suggests that the ileS1 and ileS2 genes of contemporary bacteria are the descendants of genes that might have arisen by an ancient duplication event before the separation of bacteria and archaea. The accuracy of Ile-tRNAIle synthesis may be entirely ensured by the powerful post-transfer editing domain, which is absolutely conserved through evolution. The origin of discrimination against valine in the synthetic reaction is evolutionarily conserved in IleRS, overview) [Escherichia coli]; evolution (phylogenetic analysis, the origin of discrimination against valine in the synthetic reaction is evolutionarily conserved in IleRS, overview) [Streptomyces griseus, Saccharomyces cerevisiae]; malfunction (under error-prone conditions Streptomyces griseus IleRS is able to rescue the growth of an Escherichia coli lacking functional IleRS, providing the first evidence that tRNA-dependent pre-transfer editing in IleRS is not essential for cell viability) [Escherichia coli]; physiological function (isoleucyl-tRNA synthetase (IleRS) is responsible for decoding of isoleucine codons in all three domains of life. Besides isoleucine, IleRS also activates non-cognate valine with a discrimination factor as low as 200 and thus it requires editing to enhance accuracy of isoleucyltRNAIle (Ile-tRNAIle) synthesis. Enzyme IleRS is unusual among aminoacyl-tRNA synthetases in having a tRNA-dependent pre-transfer editing activity as an optional property. Some bacteria also have the enzymes (eukaryote-like) that cluster with eukaryotic IleRSs and exhibit low sensitivity to the antibiotic mupirocin. tRNA-dependent pre-transfer editing in IleRS is not essential for cell viability. Specificity of the editing pathways, overview) [Escherichia coli]; physiological function (isoleucyl-tRNA synthetase (IleRS) is responsible for decoding of isoleucine codons in all three domains of life. Besides isoleucine, IleRS also activates non-cognate valine with a discrimination factor as low as 200 and thus it requires editing to enhance accuracy of isoleucyltRNAIle (Ile-tRNAIle) synthesis. Enzyme IleRS is unusual among aminoacyl-tRNA synthetases in having a tRNA-dependent pre-transfer editing activity. The main tRNA-dependent pre-transfer editing pathway in ScIleRS is the enzyme-based aa-AMP hydrolysis. Specificity of the editing pathways, overview) [Saccharomyces cerevisiae]; physiological function (isoleucyl-tRNA synthetase (IleRS) is responsible for decoding of isoleucine codons in all three domains of life. Besides isoleucine, IleRS also activates non-cognate valine with a discrimination factor as low as 200 and thus it requires editing to enhance accuracy of isoleucyltRNAIle (Ile-tRNAIle) synthesis. The eukaryote-like enzyme from Streptomyces griseus IleRS lacks the tRNA-dependent pre-transfer editing activity, an unusual capacity of isoleucyl-tRNA synthetases (IleRS). At the same time, its synthetic site displays the 103fold drop in sensitivity to antibiotic mupirocin relative to the yeast enzyme. Under error-prone conditions Streptomyces griseus IleRS is able to rescue the growth of an Escherichia coli lacking functional IleRS, providing the first evidence that tRNA-dependent pre-transfer editing in IleRS is not essential for cell viability) [Streptomyces griseus]
Localisation: cytoplasm [Saccharomyces cerevisiae]
Variants: D333A (site-directed mutagenesis, solution-based Val-AMP hydrolysis is 25fold slower than the rate of AMP formation assigned to editing in mutant D333A ScIleRS, non-enzymatic hydrolysis only weakly contributes to AMP accumulation) [Saccharomyces cerevisiae]; D334A (site-directed mutagenesis, the post-transfer editing-defective mutant of SgIleRS displays the similar rates of aminoacylation and AMP formation in the presence of valine, exhibiting a kAMP/kVal-tRNA ratio of 1.1. Stoichiometric ATP consumption in Val-tRNAIle synthesis demonstrates the lack of proofreading by D334A SgIleRS, arguing against hydrolysis of Val-AMP alongside aminoacylation within the synthetic site, SgIleRS naturally lacks tRNA-dependent pre-transfer editing) [Streptomyces griseus]
pH optimum: 7.5 (aminoacylation assay at) [Streptomyces griseus, Escherichia coli, Saccharomyces cerevisiae]
Temperature optimum: 30 °C (aminoacylation assay at) [Streptomyces griseus, Saccharomyces cerevisiae]; 37 °C (aminoacylation assay at) [Escherichia coli]
Cloning: gene ileS, phylogenetic analysis, recombinant expression of His-tagged wild-type and mutant enzymes in Escherichia coli strain BL21(DE3) [Streptomyces griseus]; gene ileS, phylogenetic analysis, recombinant expression of His-tagged wild-type and mutant enzymes in Escherichia coli strain Rosetta (DE3) [Saccharomyces cerevisiae]; genes ileS1 and ileS2, phylogenetic analysis [Escherichia coli]
Purification: recombinant His-tagged wild-type and mutant enzymes from Escherichia coli strain BL21(DE3) by nickel affinity chromatography [Streptomyces griseus]; recombinant His-tagged wild-type and mutant enzymes from Escherichia coli strain Rosetta (DE3) by nickel affinity chromatography and gel filtration in stable monomeric form [Saccharomyces cerevisiae]
Names used: EcIleRS [Escherichia coli]; IleRS [Streptomyces griseus, Escherichia coli, Saccharomyces cerevisiae]; ileS [Streptomyces griseus, Escherichia coli, Saccharomyces cerevisiae]; ileS1 [Escherichia coli]; ileS2 [Escherichia coli]; Isoleucyl-tRNA synthetase [Streptomyces griseus, Escherichia coli, Saccharomyces cerevisiae]; ScIleRS [Saccharomyces cerevisiae]; SgIleRS [Streptomyces griseus]